phosphoribosyl-AMP cyclohydrolase
Rhea reaction RHEA:20049 (part 2 of 2)

Enzyme classification: EC 3.5.4.19, phosphoribosyl-AMP cyclohydrolase
Equation: 1-(5-phospho-beta-D-ribosyl)-5'-AMP + H2O = 1-(5-phospho-beta-D-ribosyl)-5-[(5-phospho-beta-D-ribosylamino)methylideneamino]imidazole-4-carboxamide
Left side:
- 1-(5-phospho-beta-D-ribosyl)-5'-AMP [1-(5-phosphonato-β-D-ribosyl)-5'-AMP(4−)]: CHEBI:59457; formula C15H19N5O14P2, charge -4; SMILES N=c1c2ncn([C@@H]3O[C@H](COP(=O)([O-])[O-])[C@@H](O)[C@H]3O)c2ncn1[C@@H]1O[C@H](COP(=O)([O-])[O-])[C@@H](O)[C@H]1O
- H2O [water]: CHEBI:15377; formula H2O, charge 0; SMILES O
Right side:
- 1-(5-phospho-beta-D-ribosyl)-5-[(5-phospho-beta-D-ribosylamino)methylideneamino]imidazole-4-carboxamide [1-(5-phospho-β-D-ribosyl)-5-[(5-phospho-β-D-ribosylamino)methylideneamino]imidazole-4-carboxamide(4−)]: CHEBI:58435; formula C15H21N5O15P2, charge -4; SMILES NC(=O)c1ncn([C@@H]2O[C@H](COP(=O)([O-])[O-])[C@@H](O)[C@H]2O)c1/N=C/N[C@@H]1O[C@H](COP(=O)([O-])[O-])[C@@H](O)[C@H]1O
Reaction SMILES (left to right): N=C1C2=C(/N=C\N1[C@@H]1O[C@H](COP(=O)([O-])[O-])[C@@H](O)[C@H]1O)N([C@@H]1O[C@H](COP(=O)([O-])[O-])[C@@H](O)[C@H]1O)C=N2.[H]O[H]>>NC(=O)C1=C(/N=C/N[C@@H]2O[C@H](COP(=O)([O-])[O-])[C@@H](O)[C@H]2O)N([C@@H]2O[C@H](COP(=O)([O-])[O-])[C@@H](O)[C@H]2O)C=N1
Status: approved, chemically balanced.
Gene Ontology function: GO:0004635 phosphoribosyl-AMP cyclohydrolase activity
Cross-references: EcoCyc HISTCYCLOHYD-RXN; MetaCyc HISTCYCLOHYD-RXN; KEGG R04037

- Methanococcoides burtonii (strain DSM 6242 / NBRC 107633 / OCM 468 / ACE-M): hisI, Phosphoribosyl-AMP cyclohydrolase (Q12V48; by sequence model)
- Methanococcus aeolicus (strain ATCC BAA-1280 / DSM 17508 / OCM 812 / Nankai-3): hisI, Phosphoribosyl-AMP cyclohydrolase (A6UT21; by sequence model)
- Methanococcus maripaludis (strain C5 / ATCC BAA-1333): hisI, Phosphoribosyl-AMP cyclohydrolase (A4FZQ7; by sequence model)
- Methanococcus maripaludis (strain C6 / ATCC BAA-1332): hisI, Phosphoribosyl-AMP cyclohydrolase (A9A817; by sequence model)
- Methanococcus maripaludis (strain C7 / ATCC BAA-1331): hisI, Phosphoribosyl-AMP cyclohydrolase (A6VIS0; by sequence model)
- Methanococcus maripaludis (strain DSM 14266 / JCM 13030 / NBRC 101832 / S2 / LL): hisI, Phosphoribosyl-AMP cyclohydrolase (P62391)
- Methanococcus vannielii (strain ATCC 35089 / DSM 1224 / JCM 13029 / OCM 148 / SB): hisI, Phosphoribosyl-AMP cyclohydrolase (A6URR6; by sequence model)
- Methanocorpusculum labreanum (strain ATCC 43576 / DSM 4855 / Z): hisI, Phosphoribosyl-AMP cyclohydrolase (A2STB6; by sequence model)
- Methanoculleus marisnigri (strain ATCC 35101 / DSM 1498 / JR1): hisI, Phosphoribosyl-AMP cyclohydrolase (A3CX32; by sequence model)
- Methanopyrus kandleri (strain AV19 / DSM 6324 / JCM 9639 / NBRC 100938): hisI, Phosphoribosyl-AMP cyclohydrolase (P58836; by sequence model)
- Methanoregula boonei (strain DSM 21154 / JCM 14090 / 6A8): hisI, Phosphoribosyl-AMP cyclohydrolase (A7I9M0; by sequence model)
- Methanosarcina acetivorans (strain ATCC 35395 / DSM 2834 / JCM 12185 / C2A): hisI, Phosphoribosyl-AMP cyclohydrolase (Q8TS96; by sequence model)
- Methanosarcina barkeri (strain Fusaro / DSM 804): hisI, Phosphoribosyl-AMP cyclohydrolase (Q465C4; by sequence model)
- Methanosarcina mazei (strain ATCC BAA-159 / DSM 3647 / Goe1 / Go1 / JCM 11833 / OCM 88) (Methanosarcina frisia): hisI, Phosphoribosyl-AMP cyclohydrolase (Q8PVE6; by sequence model)
- Methanosphaera stadtmanae (strain ATCC 43021 / DSM 3091 / JCM 11832 / MCB-3): hisI, Phosphoribosyl-AMP cyclohydrolase (Q2NGK6; by sequence model)
- Methanospirillum hungatei JF-1 (strain ATCC 27890 / DSM 864 / NBRC 100397 / JF-1): hisI, Phosphoribosyl-AMP cyclohydrolase (Q2FPA4; by sequence model)
- Methanothrix thermoacetophila (strain DSM 6194 / JCM 14653 / NBRC 101360 / PT) (Methanosaeta thermophila): hisI, Phosphoribosyl-AMP cyclohydrolase (A0B8B3; by sequence model)
- Methylibium petroleiphilum (strain ATCC BAA-1232 / LMG 22953 / PM1): hisI, Phosphoribosyl-AMP cyclohydrolase (A2SE10; by sequence model)
- Methylobacillus flagellatus (strain ATCC 51484 / DSM 6875 / VKM B-1610 / KT): hisI, Phosphoribosyl-AMP cyclohydrolase (Q1H4R1; by sequence model)
- Methylococcus capsulatus (strain ATCC 33009 / NCIMB 11132 / Bath): hisI, Phosphoribosyl-AMP cyclohydrolase (Q603K4; by sequence model)
- Micrococcus luteus (strain ATCC 4698 / DSM 20030 / JCM 1464 / CCM 169 / CCUG 5858 / IAM 1056 / NBRC 3333 / NCIMB 9278 / NCTC 2665 / VKM Ac-2230) (Micrococcus lysodeikticus): hisI, Phosphoribosyl-AMP cyclohydrolase (C5CBK2; by sequence model)
- Mycobacterium avium (strain 104): hisI, Phosphoribosyl-AMP cyclohydrolase (A0QHH5; by sequence model)
- Mycobacterium bovis (strain ATCC BAA-935 / AF2122/97): hisI, Phosphoribosyl-AMP cyclohydrolase (P0A5B4; by sequence model)
- Mycobacterium bovis (strain BCG / Pasteur 1173P2): hisI, Phosphoribosyl-AMP cyclohydrolase (A1KJ22; by sequence model)
- Mycobacterium bovis (strain BCG / Tokyo 172 / ATCC 35737 / TMC 1019): hisI, Phosphoribosyl-AMP cyclohydrolase (C1ANM8; by sequence model)
- Mycobacterium leprae (strain Br4923): hisI, Phosphoribosyl-AMP cyclohydrolase (B8ZRB5; by sequence model)
- Mycobacterium leprae (strain TN): hisI, Phosphoribosyl-AMP cyclohydrolase (Q9X7C3; by sequence model)
- Mycobacterium marinum (strain ATCC BAA-535 / M): hisI, Phosphoribosyl-AMP cyclohydrolase (B2HQA9; by sequence model)
- Mycobacterium sp. (strain JLS): hisI, Phosphoribosyl-AMP cyclohydrolase (A3Q124; by sequence model)
- Mycobacterium sp. (strain KMS): hisI, Phosphoribosyl-AMP cyclohydrolase (A1UHK1; by sequence model)
- Mycobacterium sp. (strain MCS): hisI, Phosphoribosyl-AMP cyclohydrolase (Q1B7H1; by sequence model)
- Mycobacterium tuberculosis (strain ATCC 25177 / H37Ra): hisI, Phosphoribosyl-AMP cyclohydrolase (A5U2W2; by sequence model)
- Mycobacterium tuberculosis (strain ATCC 25618 / H37Rv): hisI, Phosphoribosyl-AMP cyclohydrolase (P9WMM7; by sequence model)
- Mycobacterium tuberculosis (strain CDC 1551 / Oshkosh): hisI, Phosphoribosyl-AMP cyclohydrolase (P9WMM6; by sequence model)
- Mycobacterium ulcerans (strain Agy99): hisI, Phosphoribosyl-AMP cyclohydrolase (A0PP21; by sequence model)
- Mycolicibacterium gilvum (strain PYR-GCK) (Mycobacterium gilvum (strain PYR-GCK)): hisI, Phosphoribosyl-AMP cyclohydrolase (A4T9N1; by sequence model)
- Mycolicibacterium paratuberculosis (strain ATCC BAA-968 / K-10) (Mycobacterium paratuberculosis): hisI, Phosphoribosyl-AMP cyclohydrolase (P60543; by sequence model)
- Mycolicibacterium smegmatis (strain ATCC 700084 / mc(2)155) (Mycobacterium smegmatis): hisI, Phosphoribosyl-AMP cyclohydrolase (A0QX88; by sequence model)
- Mycolicibacterium vanbaalenii (strain DSM 7251 / JCM 13017 / BCRC 16820 / KCTC 9966 / NRRL B-24157 / PYR-1) (Mycobacterium vanbaalenii): hisI, Phosphoribosyl-AMP cyclohydrolase (A1T8W8; by sequence model)
- Natronomonas pharaonis (strain ATCC 35678 / DSM 2160 / CIP 103997 / JCM 8858 / NBRC 14720 / NCIMB 2260 / Gabara) (Halobacterium pharaonis): hisI, Phosphoribosyl-AMP cyclohydrolase (Q3IMJ0; by sequence model)
- Neisseria gonorrhoeae (strain ATCC 700825 / FA 1090): hisI, Phosphoribosyl-AMP cyclohydrolase (Q5FA24; by sequence model)
- Neisseria gonorrhoeae (strain NCCP11945): hisI, Phosphoribosyl-AMP cyclohydrolase (B4RJN2; by sequence model)
- Neisseria meningitidis serogroup A / serotype 4A (strain DSM 15465 / Z2491): hisI, Phosphoribosyl-AMP cyclohydrolase (Q9JVH6; by sequence model)
- Neisseria meningitidis serogroup B (strain ATCC BAA-335 / MC58): hisI, Phosphoribosyl-AMP cyclohydrolase (Q9K0H5; by sequence model)
- Neisseria meningitidis serogroup C / serotype 2a (strain ATCC 700532 / DSM 15464 / FAM18): hisI, Phosphoribosyl-AMP cyclohydrolase (A1KSN5; by sequence model)
- Neurospora crassa (strain ATCC 24698 / 74-OR23-1A / CBS 708.71 / DSM 1257 / FGSC 987): his-3, Histidine biosynthesis trifunctional protein (P07685)
- Nitratidesulfovibrio vulgaris (strain ATCC 29579 / DSM 644 / CCUG 34227 / NCIMB 8303 / VKM B-1760 / Hildenborough) (Desulfovibrio vulgaris): hisI, Phosphoribosyl-AMP cyclohydrolase (P62386; by sequence model)
- Nitratidesulfovibrio vulgaris (strain DP4) (Desulfovibrio vulgaris): hisI, Phosphoribosyl-AMP cyclohydrolase (A1VHE5; by sequence model)
- Nitrobacter hamburgensis (strain DSM 10229 / NCIMB 13809 / X14): hisI, Phosphoribosyl-AMP cyclohydrolase (Q1QMS2; by sequence model)
- Nitrobacter winogradskyi (strain ATCC 25391 / DSM 10237 / CIP 104748 / NCIMB 11846 / Nb-255): hisI, Phosphoribosyl-AMP cyclohydrolase (Q3ST00; by sequence model)
- Nitrosococcus oceani (strain ATCC 19707 / BCRC 17464 / JCM 30415 / NCIMB 11848 / C-107): hisI, Phosphoribosyl-AMP cyclohydrolase (Q3J6Q0; by sequence model)
- Nitrosomonas europaea (strain ATCC 19718 / CIP 103999 / KCTC 2705 / NBRC 14298): hisI, Phosphoribosyl-AMP cyclohydrolase (Q82WM6; by sequence model)
- Nitrosomonas eutropha (strain DSM 101675 / C91 / Nm57): hisI, Phosphoribosyl-AMP cyclohydrolase (Q0AEU0; by sequence model)
- Nitrosopumilus maritimus (strain SCM1): hisI, Phosphoribosyl-AMP cyclohydrolase (A9A5W9; by sequence model)
- Nitrosospira multiformis (strain ATCC 25196 / NCIMB 11849 / C 71): hisI, Phosphoribosyl-AMP cyclohydrolase (Q2YAV1; by sequence model)
- Nocardia farcinica (strain IFM 10152): hisI, Phosphoribosyl-AMP cyclohydrolase (Q5YYP1; by sequence model)
- Nocardioides sp. (strain ATCC BAA-499 / JS614): hisI, Phosphoribosyl-AMP cyclohydrolase (A1SL49; by sequence model)
- Nostoc sp. (strain PCC 7120 / SAG 25.82 / UTEX 2576): hisI, Histidine biosynthesis bifunctional protein HisIE (Q8YS28)
- Oceanobacillus iheyensis (strain DSM 14371 / CIP 107618 / JCM 11309 / KCTC 3954 / HTE831): hisI, Histidine biosynthesis bifunctional protein HisIE (Q8CXM8; by sequence model)
- Oleidesulfovibrio alaskensis (strain ATCC BAA-1058 / DSM 17464 / G20) (Desulfovibrio alaskensis): hisI, Phosphoribosyl-AMP cyclohydrolase (Q30VD6; by sequence model)
- Paenarthrobacter aurescens (strain TC1): hisI, Phosphoribosyl-AMP cyclohydrolase (A1R5S3; by sequence model)
- Paracidovorax citrulli (strain AAC00-1) (Acidovorax citrulli): hisI, Phosphoribosyl-AMP cyclohydrolase (A1TL07; by sequence model)
- Paracoccus denitrificans (strain Pd 1222): hisI, Phosphoribosyl-AMP cyclohydrolase (A1B9F2; by sequence model)
- Paramagnetospirillum magneticum (strain ATCC 700264 / AMB-1) (Magnetospirillum magneticum): hisI, Phosphoribosyl-AMP cyclohydrolase (Q2W4W4; by sequence model)
- Parasynechococcus marenigrum (strain WH8102): hisI, Histidine biosynthesis bifunctional protein HisIE (Q7U635; by sequence model)
- Pasteurella multocida (strain Pm70): hisI, Histidine biosynthesis bifunctional protein HisIE (Q9CLL8)
- Pelobacter propionicus (strain DSM 2379 / NBRC 103807 / OttBd1): hisI, Phosphoribosyl-AMP cyclohydrolase (A1AT71; by sequence model)
- Pelodictyon phaeoclathratiforme (strain DSM 5477 / BU-1): hisI, Phosphoribosyl-AMP cyclohydrolase (B4SCX8; by sequence model)
- Pelotomaculum thermopropionicum (strain DSM 13744 / JCM 10971 / SI): hisI, Phosphoribosyl-AMP cyclohydrolase (A5CZ72; by sequence model)
- Photobacterium profundum (strain SS9): hisI, Histidine biosynthesis bifunctional protein HisIE (P62349; by sequence model)
- Photorhabdus laumondii subsp. laumondii (strain DSM 15139 / CIP 105565 / TT01) (Photorhabdus luminescens subsp. laumondii): hisI, Histidine biosynthesis bifunctional protein HisIE (Q7N6I6; by sequence model)
- Polaromonas naphthalenivorans (strain CJ2): hisI, Phosphoribosyl-AMP cyclohydrolase (A1VK43; by sequence model)
- Polaromonas sp. (strain JS666 / ATCC BAA-500): hisI, Phosphoribosyl-AMP cyclohydrolase (Q12FC6; by sequence model)
- Prochlorococcus marinus (strain MIT 9313): hisI, Histidine biosynthesis bifunctional protein HisIE (Q7TV28; by sequence model)
- Prochlorococcus marinus (strain SARG / CCMP1375 / SS120): hisI, Histidine biosynthesis bifunctional protein HisIE (Q7VD07; by sequence model)
- Prochlorococcus marinus subsp. pastoris (strain CCMP1986 / NIES-2087 / MED4): hisI, Histidine biosynthesis bifunctional protein HisIE (Q7TUC7; by sequence model)
- Prosthecochloris aestuarii (strain DSM 271 / SK 413): hisI, Phosphoribosyl-AMP cyclohydrolase (B4S4Y9; by sequence model)
- Pseudomonas aeruginosa (strain ATCC 15692 / DSM 22644 / CIP 104116 / JCM 14847 / LMG 12228 / 1C / PRS 101 / PAO1): hisI, Phosphoribosyl-AMP cyclohydrolase (Q9HUB7; by sequence model)
- Pseudomonas aeruginosa (strain LESB58): hisI, Phosphoribosyl-AMP cyclohydrolase (B7V3F9; by sequence model)
- Pseudomonas aeruginosa (strain UCBPP-PA14): hisI, Phosphoribosyl-AMP cyclohydrolase (Q02EV1; by sequence model)
- Pseudomonas entomophila (strain DSM 28517 / CCUG 61470 / CECT 7985 / L48): hisI, Phosphoribosyl-AMP cyclohydrolase (Q1I3S7; by sequence model)
- Pseudomonas fluorescens (strain ATCC BAA-477 / NRRL B-23932 / Pf-5): hisI2, Phosphoribosyl-AMP cyclohydrolase 2 (Q4K3E4; by sequence model); hisI1, Phosphoribosyl-AMP cyclohydrolase 1 (Q4KJL5; by sequence model)
- Pseudomonas fluorescens (strain Pf0-1): hisI, Phosphoribosyl-AMP cyclohydrolase (Q3KJC8; by sequence model)
- Pseudomonas paraeruginosa (strain DSM 24068 / PA7) (Pseudomonas aeruginosa (strain PA7)): hisI, Phosphoribosyl-AMP cyclohydrolase (A6VDI9; by sequence model)
- Pseudomonas putida (strain ATCC 47054 / DSM 6125 / CFBP 8728 / NCIMB 11950 / KT2440): hisI, Phosphoribosyl-AMP cyclohydrolase (Q88D15; by sequence model)
- Pseudomonas putida (strain ATCC 700007 / DSM 6899 / JCM 31910 / BCRC 17059 / LMG 24140 / F1): hisI, Phosphoribosyl-AMP cyclohydrolase (A5WA48; by sequence model)
- Pseudomonas putida (strain GB-1): hisI, Phosphoribosyl-AMP cyclohydrolase (B0KM39; by sequence model)
- Pseudomonas putida (strain W619): hisI, Phosphoribosyl-AMP cyclohydrolase (B1J2S5; by sequence model)
- Pseudomonas savastanoi pv. phaseolicola (strain 1448A / Race 6) (Pseudomonas syringae pv. phaseolicola (strain 1448A / Race 6)): hisI, Phosphoribosyl-AMP cyclohydrolase (Q48PJ7; by sequence model)
- Pseudomonas syringae pv. syringae (strain B728a): hisI, Phosphoribosyl-AMP cyclohydrolase (Q4ZZG6; by sequence model)
- Pseudomonas syringae pv. tomato (strain ATCC BAA-871 / DC3000): hisI, Phosphoribosyl-AMP cyclohydrolase (Q87UY9; by sequence model)
- Pyrobaculum aerophilum (strain ATCC 51768 / DSM 7523 / JCM 9630 / CIP 104966 / NBRC 100827 / IM2): hisI, Phosphoribosyl-AMP cyclohydrolase (Q8ZY39; by sequence model)
- Pyrobaculum calidifontis (strain DSM 21063 / JCM 11548 / VA1): hisI, Phosphoribosyl-AMP cyclohydrolase (A3MSF2; by sequence model)
- Pyrococcus furiosus (strain ATCC 43587 / DSM 3638 / JCM 8422 / Vc1): hisI, Histidine biosynthesis bifunctional protein HisIE (P58853)
- Ralstonia nicotianae (strain ATCC BAA-1114 / GMI1000) (Ralstonia solanacearum): hisI, Phosphoribosyl-AMP cyclohydrolase (Q8XV86; by sequence model)
- Ralstonia pickettii (strain 12J): hisI, Phosphoribosyl-AMP cyclohydrolase (B2UEE4; by sequence model)
- Renibacterium salmoninarum (strain ATCC 33209 / DSM 20767 / JCM 11484 / NBRC 15589 / NCIMB 2235): hisI, Phosphoribosyl-AMP cyclohydrolase (A9WR59; by sequence model)
- Rhizobium etli (strain ATCC 51251 / DSM 11541 / JCM 21823 / NBRC 15573 / CFN 42): hisI, Phosphoribosyl-AMP cyclohydrolase (Q2K853; by sequence model)
- Rhizobium etli (strain CIAT 652): hisI, Phosphoribosyl-AMP cyclohydrolase (B3PNV9; by sequence model)
- Rhizobium johnstonii (strain DSM 114642 / LMG 32736 / 3841) (Rhizobium leguminosarum bv. viciae): hisI, Phosphoribosyl-AMP cyclohydrolase (Q1MGA3; by sequence model)
- Rhizobium leguminosarum bv. trifolii (strain WSM2304): hisI, Phosphoribosyl-AMP cyclohydrolase (B5ZQK7; by sequence model)
- Rhizobium meliloti (strain 1021) (Ensifer meliloti) (Sinorhizobium meliloti): hisI, Phosphoribosyl-AMP cyclohydrolase (Q92QB5; by sequence model)
- Rhizobium rhizogenes (strain K84 / ATCC BAA-868) (Agrobacterium radiobacter): hisI, Phosphoribosyl-AMP cyclohydrolase (B9JFG9; by sequence model)
- Rhizorhabdus wittichii (strain DSM 6014 / CCUG 31198 / JCM 15750 / NBRC 105917 / EY 4224 / RW1) (Sphingomonas wittichii): hisI, Phosphoribosyl-AMP cyclohydrolase (A5V3S9; by sequence model)
- Rhodococcus erythropolis (strain PR4 / NBRC 100887): hisI, Phosphoribosyl-AMP cyclohydrolase (C1A0L2; by sequence model)
- Rhodococcus jostii (strain RHA1): hisI, Phosphoribosyl-AMP cyclohydrolase (Q0SHY8; by sequence model)
- Rhodococcus opacus (strain B4): hisI, Phosphoribosyl-AMP cyclohydrolase (C1ATY6; by sequence model)
- Rhodopirellula baltica (strain DSM 10527 / NCIMB 13988 / SH1): hisI, Phosphoribosyl-AMP cyclohydrolase (Q7UJC4; by sequence model)
- Rhodopseudomonas palustris (strain ATCC BAA-98 / CGA009): hisI, Phosphoribosyl-AMP cyclohydrolase (P60544; by sequence model)
- Rhodopseudomonas palustris (strain BisA53): hisI, Phosphoribosyl-AMP cyclohydrolase (Q07P45; by sequence model)
- Rhodopseudomonas palustris (strain BisB18): hisI, Phosphoribosyl-AMP cyclohydrolase (Q212N1; by sequence model)
- Rhodopseudomonas palustris (strain BisB5): hisI, Phosphoribosyl-AMP cyclohydrolase (Q134L8; by sequence model)
- Rhodopseudomonas palustris (strain HaA2): hisI, Phosphoribosyl-AMP cyclohydrolase (Q2IY19; by sequence model)
- Rhodopseudomonas palustris (strain TIE-1): hisI, Phosphoribosyl-AMP cyclohydrolase (B3QE24; by sequence model)
- Rhodospirillum centenum (strain ATCC 51521 / SW): hisI, Phosphoribosyl-AMP cyclohydrolase (B6IMI3; by sequence model)
- Rhodospirillum rubrum (strain ATCC 11170 / ATH 1.1.1 / DSM 467 / LMG 4362 / NCIMB 8255 / S1): hisI, Phosphoribosyl-AMP cyclohydrolase (Q2RTY3; by sequence model)
- Roseobacter denitrificans (strain ATCC 33942 / OCh 114) (Erythrobacter sp. (strain OCh 114)) (Roseobacter denitrificans): hisI, Phosphoribosyl-AMP cyclohydrolase (Q166D6; by sequence model)
- Ruegeria pomeroyi (strain ATCC 700808 / DSM 15171 / DSS-3) (Silicibacter pomeroyi): hisI, Phosphoribosyl-AMP cyclohydrolase (Q5LST2; by sequence model)
- Ruegeria sp. (strain TM1040) (Silicibacter sp.): hisI, Phosphoribosyl-AMP cyclohydrolase (Q1GGT9; by sequence model)
- Ruthia magnifica subsp. Calyptogena magnifica: hisI, Phosphoribosyl-AMP cyclohydrolase (A1AVW3; by sequence model)
- Saccharolobus solfataricus (strain ATCC 35092 / DSM 1617 / JCM 11322 / P2) (Sulfolobus solfataricus): hisI, Phosphoribosyl-AMP cyclohydrolase (O33778)
- Saccharomyces bayanus (Yeast) (Saccharomyces uvarum x Saccharomyces eubayanus): HIS4, Histidine biosynthesis trifunctional protein (Q12670)
- Saccharomyces cerevisiae (strain ATCC 204508 / S288c) (Baker's yeast): HIS4, Histidine biosynthesis trifunctional protein (P00815; by similarity)
- Saccharophagus degradans (strain 2-40 / ATCC 43961 / DSM 17024): hisI, Phosphoribosyl-AMP cyclohydrolase (Q21FQ0; by sequence model)
- Saccharopolyspora erythraea (strain ATCC 11635 / DSM 40517 / JCM 4748 / NBRC 13426 / NCIMB 8594 / NRRL 2338): hisI, Phosphoribosyl-AMP cyclohydrolase (A4FLL5; by sequence model)
- Salinibacter ruber (strain DSM 13855 / M31): hisI, Phosphoribosyl-AMP cyclohydrolase (Q2S3T1; by sequence model)
- Salmonella typhi: hisI, Histidine biosynthesis bifunctional protein HisIE (Q8Z5J6)
- Salmonella typhimurium (strain LT2 / SGSC1412 / ATCC 700720): hisI, Histidine biosynthesis bifunctional protein HisIE (P10367)
- Schizosaccharomyces pombe (strain 972 / ATCC 24843) (Fission yeast): his7, Histidine biosynthesis bifunctional protein his7 (O59667)
- Shewanella oneidensis (strain ATCC 700550 / JCM 31522 / CIP 106686 / LMG 19005 / NCIMB 14063 / MR-1): hisI, Histidine biosynthesis bifunctional protein HisIE (Q8EFB6; by sequence model)
- Shigella flexneri: hisI, Histidine biosynthesis bifunctional protein HisIE (P37793)
- Shigella sonnei (strain Ss046): hisI, Histidine biosynthesis bifunctional protein HisIE (Q3Z0F9)
- Sinorhizobium fredii (strain NBRC 101917 / NGR234): hisI, Phosphoribosyl-AMP cyclohydrolase (C3MB44; by sequence model)
- Sinorhizobium medicae (strain WSM419) (Ensifer medicae): hisI, Phosphoribosyl-AMP cyclohydrolase (A6U8C1; by sequence model)
- Solibacter usitatus (strain Ellin6076): hisI, Phosphoribosyl-AMP cyclohydrolase (Q01ZT9; by sequence model)
- Sphingopyxis alaskensis (strain DSM 13593 / LMG 18877 / RB2256) (Sphingomonas alaskensis): hisI, Phosphoribosyl-AMP cyclohydrolase (Q1GSW9; by sequence model)
- Staphylococcus aureus (strain COL): hisI, Histidine biosynthesis bifunctional protein HisIE (Q5HCM5)
- Staphylococcus aureus (strain MRSA252): hisI, Histidine biosynthesis bifunctional protein HisIE (Q6GDD2)
- Staphylococcus aureus (strain MSSA476): hisI, Histidine biosynthesis bifunctional protein HisIE (Q6G603)
- Staphylococcus aureus (strain MW2): hisI, Histidine biosynthesis bifunctional protein HisIE (Q8NUI4; by sequence model)
- Staphylococcus aureus (strain Mu50 / ATCC 700699): hisI, Histidine biosynthesis bifunctional protein HisIE (P64355)
- Staphylococcus aureus (strain N315): hisI, Histidine biosynthesis bifunctional protein HisIE (P64356)
- Staphylococcus epidermidis (strain ATCC 12228 / FDA PCI 1200): hisI, Histidine biosynthesis bifunctional protein HisIE (Q8CQ91; by sequence model)
- Staphylococcus epidermidis (strain ATCC 35984 / DSM 28319 / BCRC 17069 / CCUG 31568 / BM 3577 / RP62A): hisI, Histidine biosynthesis bifunctional protein HisIE (Q5HKP3; by sequence model)
- Streptococcus gordonii (strain Challis / ATCC 35105 / BCRC 15272 / CH1 / DL1 / V288): hisI, Phosphoribosyl-AMP cyclohydrolase (A8AY23; by sequence model)
- Streptococcus mutans serotype c (strain ATCC 700610 / UA159): hisI, Phosphoribosyl-AMP cyclohydrolase (Q8DTR4; by sequence model)
- Streptococcus sanguinis (strain SK36): hisI, Phosphoribosyl-AMP cyclohydrolase (A3CNS9; by sequence model)
- Streptococcus thermophilus (strain ATCC BAA-491 / LMD-9): hisI, Phosphoribosyl-AMP cyclohydrolase (Q03K83; by sequence model)
- Streptomyces avermitilis (strain ATCC 31267 / DSM 46492 / JCM 5070 / NBRC 14893 / NCIMB 12804 / NRRL 8165 / MA-4680): hisI, Phosphoribosyl-AMP cyclohydrolase (Q82A89; by sequence model)
- Streptomyces coelicolor (strain ATCC BAA-471 / A3(2) / M145): hisI, Phosphoribosyl-AMP cyclohydrolase (Q9S2U1; by sequence model)
- Streptomyces griseus subsp. griseus (strain JCM 4626 / CBS 651.72 / NBRC 13350 / KCC S-0626 / ISP 5235): hisI, Phosphoribosyl-AMP cyclohydrolase (B1W0N3; by sequence model)
- Stutzerimonas stutzeri (strain A1501) (Pseudomonas stutzeri): hisI, Phosphoribosyl-AMP cyclohydrolase (A4VGE2; by sequence model)
- Sulfurisphaera tokodaii (strain DSM 16993 / JCM 10545 / NBRC 100140 / 7) (Sulfolobus tokodaii): hisI, Phosphoribosyl-AMP cyclohydrolase (Q970Y6; by sequence model)
- Synechocystis sp. (strain ATCC 27184 / PCC 6803 / Kazusa): hisI, Histidine biosynthesis bifunctional protein HisIE (P74755)
- Syntrophobacter fumaroxidans (strain DSM 10017 / MPOB): hisI, Phosphoribosyl-AMP cyclohydrolase (A0LQM0; by sequence model)
- Syntrophotalea carbinolica (strain DSM 2380 / NBRC 103641 / GraBd1) (Pelobacter carbinolicus): hisI, Phosphoribosyl-AMP cyclohydrolase (Q3A2Z2; by sequence model)
- Syntrophus aciditrophicus (strain SB): hisI, Phosphoribosyl-AMP cyclohydrolase (Q2LVG1; by sequence model)
- Thermoanaerobacter pseudethanolicus (strain ATCC 33223 / 39E) (Clostridium thermohydrosulfuricum): hisI, Histidine biosynthesis bifunctional protein HisIE (Q9RPQ3)
- Thermobifida fusca (strain YX): hisI, Phosphoribosyl-AMP cyclohydrolase (Q47QS0; by sequence model)
- Thermosynechococcus vestitus (strain NIES-2133 / IAM M-273 / BP-1): hisI, Histidine biosynthesis bifunctional protein HisIE (Q8DM88; by sequence model)
- Thermotoga maritima (strain ATCC 43589 / DSM 3109 / JCM 10099 / NBRC 100826 / MSB8): hisI, Histidine biosynthesis bifunctional protein HisIE (Q9X0C5)
- Thermus thermophilus (strain ATCC BAA-163 / DSM 7039 / HB27): hisI, Histidine biosynthesis bifunctional protein HisIE (P62350; by sequence model)
- Thioalkalivibrio sulfidiphilus (strain HL-EbGR7): hisI, Phosphoribosyl-AMP cyclohydrolase (B8GU33; by sequence model)
- Thiobacillus denitrificans (strain ATCC 25259 / T1): hisI, Phosphoribosyl-AMP cyclohydrolase (Q3SEU9; by sequence model)
- Trichlorobacter lovleyi (strain ATCC BAA-1151 / DSM 17278 / SZ) (Geobacter lovleyi): hisI, Phosphoribosyl-AMP cyclohydrolase (B3E6L7; by sequence model)
- Trichormus variabilis (strain ATCC 29413 / PCC 7937) (Anabaena variabilis): hisI, Phosphoribosyl-AMP cyclohydrolase (Q3M244; by sequence model)
- Verminephrobacter eiseniae (strain EF01-2): hisI, Phosphoribosyl-AMP cyclohydrolase (A1WFT0; by sequence model)
- Vesicomyosocius okutanii subsp. Calyptogena okutanii (strain HA): hisI, Phosphoribosyl-AMP cyclohydrolase (A5CXC7; by sequence model)
- Vibrio cholerae serotype O1 (strain ATCC 39315 / El Tor Inaba N16961): hisI, Histidine biosynthesis bifunctional protein HisIE (Q9KSW7)
- Vibrio parahaemolyticus serotype O3:K6 (strain RIMD 2210633): hisI, Histidine biosynthesis bifunctional protein HisIE (Q87QK5; by sequence model)
- Vibrio vulnificus (strain CMCP6): hisI, Histidine biosynthesis bifunctional protein HisIE (Q8D8Q6; by sequence model)
- Vibrio vulnificus (strain YJ016): hisI, Histidine biosynthesis bifunctional protein HisIE (Q7MLS0; by sequence model)
- Wolinella succinogenes (strain ATCC 29543 / DSM 1740 / CCUG 13145 / JCM 31913 / LMG 7466 / NCTC 11488 / FDC 602W) (Vibrio succinogenes): hisI, Histidine biosynthesis bifunctional protein HisIE (Q7MAQ8; by sequence model)
- Xanthomonas campestris pv. campestris (strain ATCC 33913 / DSM 3586 / NCPPB 528 / LMG 568 / P 25): hisI, Histidine biosynthesis bifunctional protein HisIE (Q8P9N8; by sequence model)
- Xanthomonas citri pv. citri (strain 306): hisI, Histidine biosynthesis bifunctional protein HisIE (Q8PLG5; by sequence model)
- Xylella fastidiosa (strain 9a5c): hisI, Histidine biosynthesis bifunctional protein HisIE (Q9PBD1)
- Xylella fastidiosa (strain Temecula1 / ATCC 700964): hisI, Histidine biosynthesis bifunctional protein HisIE (Q87C35)
- Yersinia pestis: hisI, Histidine biosynthesis bifunctional protein HisIE (Q8ZFY1)
- Zymomonas mobilis subsp. mobilis (strain ATCC 31821 / ZM4 / CP4): hisI, Phosphoribosyl-AMP cyclohydrolase (Q9X3W1; by sequence model)

Literature: PMID:16042384, PMID:9931020
